CATSPERB: pathway-derived functional interactions
Reactome functional interaction network. Organism: Homo sapiens.

CATSPERB is functionally linked, without direction, to [same complex] CATSPER1, CATSPER2, CATSPER3, CATSPER4.